Pathway figure: Mechanism of response mediated by M1, M2, and M4 macrophages
Paper: Functional aspects, phenotypic heterogeneity, and tissue immune response of macrophages in infectious diseases. Jorge Rodrigues de Sousa, et al. Infect Drug Resist. 2019;12:2589-2611. PMC6709804, F2
Text mining of the figure suggests these Homo sapiens genes: JAK1, STAT1, JAK2, STAT2, TLR4, IRF5, IRF3, IL4, IL16, STAT6, JAK3, ARG1, STAT3, MMP7, MMP12, AIR

Caption: Mechanism of response mediated by M1, M2, and M4 macrophages. Macrophage differentiation spectrum includes markers that modulate development of certain phenotypes. Depending on the stimulus, cytokines, such as TNF-α and IFN-γ, may influence the process of shifting the M0 macrophage to M1. In this scenario, we highlight the performance of IFN-γ, GM-CSF, and TLR4 that influence development of intracellular cascade, which aims to produce of a series of markers to enhance the pro-inflammatory response in several aspects of classical pathway. In contrast, the antagonistic relationship between the duality of M1/M2 macrophages shows that IL-4 and IL-13 cytokines are mainly responsible for inducing differentiation of macrophages from M0 to M2. In the alternative pathway, activation of IL-4Rα or IL-10R shows that IL-4, IL-13, or IL-10 directly modulate development of anti-inflammatory responses and tissue repair. Through pathways of polarization, we emphasized the significance of M4 macrophages in the modulation of oxidative stress response as well as tissue repair. This relationship is particularly important in pathophysiology of atherosclerosis, where formation of foam cells due to LDL accumulation and low phagocytosis implies a regulatory phenomenon that triggers the production of TNF-α, IL-6, MRP8, MMP7, and MMP12.
